Text mining of the figure suggests these Homo sapiens genes: TG, LIPG, FASN

Caption: LIPG regulates the PPARα signaling pathway, which further regulates FA de novo synthesis, TAG lipolysis, cell proliferation. This regulation may achieve through the modulation of target genes such as FASN, ATGL
Paper: LIPG-mediated regulation of lipid deposition and proliferation in goat intramuscular preadipocytes involves the PPARα signaling pathway. Yinggui Wang, et al. PLoS One. 2025;20(2). PMC11825097, F8
Pathway figure: LIPG regulates goat intramuscular preadipocyte lipid deposition through the PPARA signaling pathway
